# benzene-1,4-dicarboxylate,NADH:oxygen oxidoreductase (1,2-hydroxylating)
KEGG reaction R05148

## Equation
Terephthalate + Oxygen + NADH + H+ <=> (3S,4R)-3,4-Dihydroxycyclohexa-1,5-diene-1,4-dicarboxylate + NAD+

## Compounds
  NAD+ (C00003, C21H28N7O14P2)
  NADH (C00004, C21H29N7O14P2)
  Oxygen (C00007, O2)
  H+ (C00080, H)
  (3S,4R)-3,4-Dihydroxycyclohexa-1,5-diene-1,4-dicarboxylate (C06318, C8H8O6)
  Terephthalate (C06337, C8H6O4)

## Substrate-product pairs
  NAD+ / NADH (RC00001)
  (3S,4R)-3,4-Dihydroxycyclohexa-1,5-diene-1,4-dicarboxylate / Terephthalate (RC00270)

## Pathways
  Polycyclic aromatic hydrocarbon degradation (map00624)
  Metabolic pathways (map01100)
  Microbial metabolism in diverse environments (map01120)
  Degradation of aromatic compounds (map01220)

## Modules
  Terephthalate degradation, terephthalate => 3,4-dihydroxybenzoate (M00624)

## Enzymes
  terephthalate 1,2-dioxygenase (EC 1.14.12.15)

## Orthologs
  terephthalate 1,2-dioxygenase oxygenase component alpha subunit (tphA2, K18074)
  terephthalate 1,2-dioxygenase oxygenase component beta subunit (tphA3, K18075)
  terephthalate 1,2-dioxygenase reductase component (tphA1, K18077)

## Cross-references
  RHEA: 10315
